# PDPK1
Organism: Homo sapiens
Identifier: O15530
Protein name: 3-phosphoinositide-dependent protein kinase 1

Regulation collected from pathway and interaction resources:
1. PDPK1 (3-phosphoinositide-dependent protein kinase 1) activates (majority of sources) or inhibits PDPK1 [HINT, HPRD, HPRD-phos, InnateDB, NetPath, PhosphoSite, SIGNOR, dbPTM, iPTMnet, phosphoELM; PMID 10856237, 11006271, 15457207, 20562859, 21430264, 21459573, 25384981, 27693059, 35271311, 10455013, 15144186, 18452278, 18669648, 18691976, 19413330, 19415658, 19651622, 19664994, 19664995, 20058876, 20068231, 20166139, 20230923, 11481331, 15302935, 16251192, 17327236, 18662999, 23745598, 12177059, 16807684, 19369195, 19690332, 16780920]
2. AKT1 (RAC-alpha serine/threonine-protein kinase) activates PDPK1 [Adhesome, BioGRID, ELM, HINT, HPRD, IntAct, Lit-BM-17, NetPath, PhosphoPoint, SPIKE, Wang; PMID 10592173, 11313365, 11438723, 11752451, 11825911, 21775285, 9094314, 34513728, 11500365, 12167717, 22569334, 26256536, 10226025, 10698680, 11278835, 11445557, 12149249, 14500673, 9368760, 23397142, 35512704, 18662999, 16189514]
3. SRC (Proto-oncogene tyrosine-protein kinase Src) activates PDPK1 [Adhesome, BEL-Large-Corpus, HPRD, HPRD-phos, Kinexus, PhosphoPoint, PhosphoSite, REACH, RLIMS-P, SIGNOR, Sparser, Wang, dbPTM, iPTMnet, phosphoELM; PMID 11481331, 12738763, 14585963, 16314505, 1148133, 15302935, 15212693, 19591923, 20643654]
4. PRKCQ (Protein kinase C theta type) acts on PDPK1 [PhosphoSite, Wang, iPTMnet; PMID 10455013, 12177059, 14623982, 16314505, 16780920, 25384981, 27002159, 28152304]
5. RPS6KB1 (Ribosomal protein S6 kinase beta-1) inhibits PDPK1 [HPRD, PhosphoPoint, PhosphoSite, SIGNOR, SPIKE; PMID 10601311, 11438723, 9271440, 9427642, 9445476, 35318320]
6. AKT2 (RAC-beta serine/threonine-protein kinase) acts on PDPK1 [HPRD, PhosphoPoint, REACH; PMID 12048203, 9374542, 9512493, 27505672, 29434587]
7. RET (Proto-oncogene tyrosine-protein kinase receptor Ret) activates PDPK1 [BEL-Large-Corpus, HPRD, Kinexus, PhosphoSite, REACH, SIGNOR, iPTMnet, phosphoELM; PMID 11481331, 12738763, 15302935, 16314505, 15212693]
8. IGF1R (Insulin-like growth factor 1 receptor) activates PDPK1 [HPRD, NetworKIN, PhosphoSite, SIGNOR, iPTMnet, phosphoELM; PMID 17570479, 11054117, 20044479, 20643654]
9. PDK1 ([Pyruvate dehydrogenase (acetyl-transferring)] kinase isozyme 1, mitochondrial) acts on PDPK1 [HPRD, Kinexus, PhosphoSite, phosphoELM; PMID 10455013, 12177059, 15302935, 16780920]
10. PRKCE (Protein kinase C epsilon type) acts on PDPK1 [HPRD, Sparser; PMID 10945988, 11062054, 12640464, 19168130]
11. RPS6KA3 (Ribosomal protein S6 kinase alpha-3) activates PDPK1 [HPRD, Lit-BM-17, Macrophage, NCI-PID, Wang; PMID 10856237, 25241761, 17906627, 10480933]
12. INSR (Insulin receptor) acts on PDPK1 [Wang, dbPTM; PMID 11481331, 14585963, 16314505]
13. RPS6KA1 (Ribosomal protein S6 kinase alpha-1) acts on PDPK1 [HPRD, Macrophage; PMID 10480933, 9430688, 17906627]
14. AKT3 (RAC-gamma serine/threonine-protein kinase) acts on PDPK1 [HPRD, KEGG, PhosphoPoint; PMID 12162751, 9512493]
15. MAP3K5 (Mitogen-activated protein kinase kinase kinase 5) acts on PDPK1 [PhosphoSite, REACH, dbPTM, iPTMnet; PMID 22544756, 28092656]
16. MELK (Maternal embryonic leucine zipper kinase) inhibits PDPK1 [REACH, SIGNOR, dbPTM, iPTMnet; PMID 24185907, 22544756]
17. PAK1 (Serine/threonine-protein kinase PAK 1) activates PDPK1 [Adhesome, HPRD, InnateDB; PMID 10995762, 11134074]
18. PPP2CA (Serine/threonine-protein phosphatase 2A catalytic subunit alpha isoform) acts on PDPK1 [Kinexus; PMID 10455013, 12177059]
19. PRKCA (Protein kinase C alpha type) activates PDPK1 [Adhesome; PMID 11078882, 9889098]
20. PTEN (Phosphatidylinositol 3,4,5-trisphosphate 3-phosphatase and dual-specificity protein phosphatase PTEN) activates PDPK1 [SignaLink3; PMID 11943559, 23331499]
21. ROCK1 (Rho-associated protein kinase 1) activates PDPK1 [ELM, LMPID, SIGNOR; PMID 18204440, 26241960]
22. CDK1 (Cyclin-dependent kinase 1) acts on PDPK1 [PhosphoSite, RLIMS-P; PMID 27636107]
23. FGFR1 (Fibroblast growth factor receptor 1) activates PDPK1 [SIGNOR; PMID 22195962]
24. ILK (Scaffold protein ILK) activates PDPK1 [Adhesome, HPRD, Wang; PMID 11313365]
25. ITGB1 (Integrin beta-1) activates PDPK1 [Adhesome; PMID 10896934]
26. MTOR (Serine/threonine-protein kinase mTOR) activates PDPK1 [HPRD, SPIKE, Wang; PMID 11438723]
27. PIK3CA (Phosphatidylinositol 4,5-bisphosphate 3-kinase catalytic subunit alpha isoform) activates PDPK1 [Adhesome, Wang; PMID 10592173]
28. PIK3CG (Phosphatidylinositol 4,5-bisphosphate 3-kinase catalytic subunit gamma isoform) activates PDPK1 [SIGNOR, Wang; PMID 9768361]
29. PIK3R1 (Phosphatidylinositol 3-kinase regulatory subunit alpha) activates PDPK1 [InnateDB, Wang; PMID 17408603]
30. PPP2CA+PPP2R1A+PPP2R2B complex inhibits PDPK1 [SIGNOR; PMID 21075311]
31. PPP2R2B (Serine/threonine-protein phosphatase 2A 55 kDa regulatory subunit B beta isoform) inhibits PDPK1 [SIGNOR; PMID 21075311]
32. RPS6KA2 (Ribosomal protein S6 kinase alpha-2) acts on PDPK1 [Macrophage; PMID 17906627]
33. RPS6KB2 (Ribosomal protein S6 kinase beta-2) acts on PDPK1 [HPRD, PhosphoPoint; PMID 11733037]
34. Signalling regulators without a cited paper, each activates PDPK1: MLST8, PIK3CB, PIK3CD, PIK3R2, PIK3R3, PIK3R5, PPARD, RICTOR, RXRA, RXRB, RXRG [Wang]
35. Signalling regulators without a cited paper, each inhibits PDPK1: OGT [KEGG]; THEM4, TRIB3 [Wang]
36. Signalling regulators without a cited paper, each acts on PDPK1: PRKCH [PhosphoPoint]
37. hsa-miR-423-5p targets the mRNA of PDPK1 [miRTarBase; PMID 35302432]
38. 44240850 inhibits PDPK1 [SIGNOR; PMID 21715304]
39. Phosphorylation at Tyr9 by SRC [BEL-Large-Corpus, HPRD, KEA, PhosphoSite, REACH, RLIMS-P, SIGNOR, Sparser, dbPTM, phosphoELM; PMID 11481331, 12738763, 15302935, 16314505, 14585963, 15212693, 19591923]; RET [BEL-Large-Corpus, HPRD, KEA, PhosphoSite, REACH, SIGNOR, phosphoELM; PMID 11481331, 12738763, 15302935, 16314505, 15212693]; INSR [dbPTM; PMID 11481331, 14585963, 16314505]
40. Phosphorylation at Ser25 by PDPK1 [KEA, PhosphoSite, SIGNOR, phosphoELM; PMID 10455013]; PDK1 [HPRD, KEA, PhosphoSite, phosphoELM; PMID 10455013]; PPP2CA [KEA; PMID 10455013]
41. Phosphorylation at Thr33 by PDPK1 [HPRD, KEA; PMID 11481331]; PDK1 [HPRD, PhosphoSite]
42. Phosphorylation at Ser64 by PRKCQ [PhosphoSite]
43. Phosphorylation at Ser114 by PDPK1 [HPRD, KEA; PMID 10455013, 15144186, 18452278, 18669648, 18691976, 19413330, 19415658, 19651622, 19664994, 19664995, 20058876, 20068231, 20166139, 20230923]
44. Phosphorylation at Ser241 by PDPK1 [HPRD, KEA, PhosphoSite, REACH, RLIMS-P, SIGNOR, phosphoELM; PMID 10455013, 15144186, 18452278, 18669648, 18691976, 19413330, 19415658, 19651622, 19664994, 19664995, 20058876, 20068231, 20166139, 20230923, 15302935, 11481331, 12177059, 18401441, 19262695, 24039447, 25384981, 26241960, 26528756, 26553931, 27636107, 28152304, 28785068]; PDK1 [HPRD, KEA, PhosphoSite, phosphoELM; PMID 10455013, 12177059, 15302935]; PPP2CA [KEA; PMID 12177059]; PRKCQ [PhosphoSite]
45. Phosphorylation at Tyr246 by SRC [HPRD, KEA; PMID 11481331, 15302935]
46. Phosphorylation at Tyr249 by SRC [KEA; PMID 11481331, 15302935]
47. Phosphorylation at Ser266 by PDPK1 [KEA; PMID 10455013]
48. Phosphorylation at Ser267 by RPS6KB1 [KEA; PMID 9427642, 9445476]
49. Phosphorylation at Ser269 by PDPK1 [KEA; PMID 10455013]
50. Phosphorylation at Ser283 by PDPK1 [KEA; PMID 10455013]
51. Phosphorylation at Thr354 by MELK [PhosphoSite, REACH, SIGNOR, dbPTM; PMID 24185907, 22544756]; CDK1 [PhosphoSite, RLIMS-P; PMID 27636107]
52. Phosphorylation at Tyr358 by SRC [KEA; PMID 11481331]
53. Phosphorylation at Tyr373 by SRC [HPRD, KEA, PhosphoSite, RLIMS-P, SIGNOR, dbPTM, phosphoELM; PMID 11481331, 1148133, 15302935, 14585963, 20643654, 16314505]; INSR [dbPTM; PMID 11481331, 14585963, 16314505]; IGF1R [HPRD, KEA, PhosphoSite, SIGNOR, phosphoELM; PMID 17570479, 20044479, 20643654]
54. Phosphorylation at Tyr376 by SRC [BEL-Large-Corpus, KEA, PhosphoSite, SIGNOR, dbPTM, phosphoELM; PMID 1148133, 11481331, 15302935, 15212693, 20643654, 14585963, 16314505]; INSR [dbPTM; PMID 11481331, 14585963, 16314505]; IGF1R [PhosphoSite, SIGNOR, phosphoELM; PMID 20044479, 20643654]
55. Phosphorylation at Thr386 by PDPK1 [KEA; PMID 11481331]
56. Phosphorylation at Ser393 by PDPK1 [KEA, PhosphoSite, SIGNOR, phosphoELM; PMID 10455013]; PDK1 [HPRD, KEA, PhosphoSite, phosphoELM; PMID 10455013]
57. Phosphorylation at Ser394 by RPS6KB1 [KEA; PMID 9427642, 9445476]; MAP3K5 [PhosphoSite, dbPTM; PMID 22544756]
58. Phosphorylation at Ser396 by PDPK1 [KEA, PhosphoSite, SIGNOR, phosphoELM; PMID 10455013]; PDK1 [HPRD, KEA, PhosphoSite, phosphoELM; PMID 10455013]; PPP2CA [KEA; PMID 10455013]
59. Phosphorylation at Ser398 by MAP3K5 [PhosphoSite, dbPTM; PMID 22544756]
60. Phosphorylation at Ser410 by PDPK1 [KEA, PhosphoSite, SIGNOR, phosphoELM; PMID 10455013]; PDK1 [HPRD, KEA, PhosphoSite, phosphoELM; PMID 10455013]; PPP2CA [KEA; PMID 10455013]
61. Phosphorylation at Tyr485 by SRC [HPRD, KEA, PhosphoSite; PMID 11481331]
62. Phosphorylation at Thr513 by PDPK1 [HPRD, KEA, PhosphoSite, RLIMS-P, phosphoELM; PMID 11481331, 19122654, 16780920]; PDK1 [HPRD, KEA, PhosphoSite, phosphoELM; PMID 16780920]
63. Phosphorylation at Ser549 by RPS6KB1 [SIGNOR; PMID 35318320]
64. Binding partners, no direction known: CC2D1A [NetPath, SPIKE; PMID 18662999]; TBL2 [HINT, IntAct; PMID 20562859, 33961781]

Intercellular roles and location: intracellular, plasma membrane, receptor
SIGNOR pathways: Adipogenesis; B-cell activation; Glioblastoma Multiforme; Insulin Signaling; Mitochondrial dynamics in T cell exhaustion; Rhabdomyosarcoma; T cell activation; Thyroid cancer
NetPath pathways: B cell receptor (BCR); Brain-derived neurotrophic factor (BDNF); Epidermal growth factor receptor (EGFR); Ghrelin; Interleukin-11 (IL-11); Kit Receptor; T Cell Receptor (TCR); Thyroid-stimulating hormone (TSH); Transforming growth factor beta (TGF-beta) receptor
SignaLink pathways: Receptor tyrosine kinase